Engineered Biosynthesis of the Antiparasitic Agent Frenolicin B and Rationally Designed Analogs in a Heterologous Host
Engineered Biosynthesis of the Antiparasitic Agent Frenolicin B and Rationally Designed Analogs in a Heterologous Host. Jay T. Fitzgerald, et al. J Antibiot (Tokyo). 2011 Dec;64(12):759-762. PMC3245331, SF1

The presumed biosynthetic route to 1a-d is shown along with isolable intermediates and shunt products. Abbreviations: IM (initiation module = ketosynthase III, acyl carrier protein, acyl-ACP thioesterase); min PKS (minimal polyketide synthase = ketosynthase/chain length factor (KS/CLF), acyl carrier protein (ACP), malonyl-CoA:ACP transacylase (MAT)); C9 KR = C-9 ketoreductase encoded by actIII; ARO = 1st ring aromatase encoded by actVII; CYC = 2nd ring cyclase encoded by actIV; C3 KR = C-3 ketoreductase encoded by actVI-ORF1; ER = enoyl reductase encoded by actVI-ORF2; OXY = oxygenase, encoded by an unidentified enzyme in the S. coelicolor genome. The natural product frenolicin A, (3) produced by S. roseofulvus, and the natural product actinorhodin, (4) produced by S. coelicolor, are also shown forming from their corresponding carboxylic acids, 2. For details, see text.

Automatic matches of the figure's words to Homo sapiens gene names (unchecked): NPTXR, SERPINA3, ACTG1, ACTG2, FHL5, ACOT7, ACTBL2, POTEKP, POTEM, C9, CYP19A1, CYCS, C3
